Regulon: UxuR regulon
Species: Roseburia intestinalis L1-82
Database: RegPrecise 3
Biological process: Glucuronate utilization
Regulator family: LacI
Regulator locus tag: ROSINTL182_03040
Regulog: UxuR - Clostridia-3
Regulator type: Transcription factor
Size: 5 genes in 4 operons
Method: comparative genomics reconstruction; positions are relative to the first gene's start codon

Regulated operons:
- PF02743. Site: AAATGTAACCGCTTACATAA at -45 (score 6.1). Genes: PF02743 (ROSINTL182_00594): hypothetical protein.
- ugl. Site: ATTTGTAAGCGCTTACAAAA at -126 (score 6.3). Genes: ugl (ROSINTL182_00339): Unsaturated glucuronyl hydrolase (EC 3.2.1.-.
- uxaB. Site: AAATGAAAGCAGTTTCATTA at -139 (score 5.3). Genes: uxaB (ROSINTL182_03039): Altronate oxidoreductase (EC 1.1.1.58).
- uxuR-uxaC. Sites: TTTTGTAAGCGTTTACAATT at -249 (score 6.1); TAATGAAACTGCTTTCATTT at -63 (score 5.3). Genes: uxuR (ROSINTL182_03040): Predicted transcription regulator for glucuronate utilization, LacI family; uxaC (ROSINTL182_03041): Uronate isomerase (EC 5.3.1.12).
